Complex: DSS1 complex
Species: Homo sapiens
Database: CORUM
Functions: nucleus
Purification: coimmunoprecipitation; molecular sieving
Reference: PMID 16239144

Subunits (13):
- BRCA2 (BRCA2 DNA repair associated): Breast cancer type 2 susceptibility protein
- INTS10 (integrator complex subunit 10): Integrator complex subunit 10
- INTS11 (integrator complex subunit 11): Integrator complex subunit 11
- INTS2 (integrator complex subunit 2): Integrator complex subunit 2
- INTS4 (integrator complex subunit 4): Integrator complex subunit 4
- INTS5 (integrator complex subunit 5): Integrator complex subunit 5
- INTS6 (integrator complex subunit 6): Integrator complex subunit 6
- INTS7 (integrator complex subunit 7): Integrator complex subunit 7
- INTS8 (integrator complex subunit 8): Integrator complex subunit 8
- INTS9 (integrator complex subunit 9): Integrator complex subunit 9
- LENG8 (leukocyte receptor cluster member 8): Leukocyte receptor cluster member 8
- SAC3D1 (SAC3 domain containing 1): SAC3 domain-containing protein 1
- SEM1 (SEM1 26S proteasome subunit): 26S proteasome complex subunit SEM1
